Candidate Homo sapiens genes, from OCR of the figure and alias matching: CD40, TNFAIP3, CYLD, NFKBIA, NFKBIE, RELB, REL, BCL3

Caption: In the canonical NF-κB signaling pathway, stimulation of various receptors, which complex with TNF receptor–associated factors (TRAFs) and the receptor interacting protein (RIP), leads to activation of the IKK complex, targeting the NF-κB inhibitors IκBα and IκB for ubiquitination and proteasomal degradation. As a consequence, the NF-κB transcription factors translocate into the nucleus, where they activate multiple genes. TNFAIP3 and CYLD are further negative regulators of NF-κB signaling. In the alternative NF-κB pathway, activation of receptors such as CD40 and TACI causes stimulation of the kinase NIK (MAP3K14), which then activates an IKKα complex. NIK activity is negatively regulated by TRAF3. Activated IKKα processes p100 to p52, which translocates as p52/RELB heterodimers into the nucleus. HRS cells have constitutive activity of both NF-κB pathways. Activation of CD40, RANK, BCMA, and TACI through ligands expressed on lymphoma-infiltrating cells likely contributes to this activity. Numerous genetic lesions and signaling through the EBV-encoded latent membrane protein 1 in EBV-positive cases of HL play important roles in the deregulated NF-κB activity. The JAK/STAT pathway is the main signaling pathway for cytokines. In HRS cells, STAT3, -5, and -6 are constitutively active. In addition to activation of cytokine receptors, such as the IL-13 receptor and the IL-21 receptor, activation of this pathway is mediated by genomic gains or translocations of the JAK2 gene and frequent inactivating mutations of the SOCS1 gene. The frequency of genetic lesions and viral infections affecting NF-κB or STAT activity in HRS cells is indicated as percentages. Adapted with permission from Nature Reviews Cancer ().
Paper: Hodgkin lymphoma. Ralf Küppers, et al. J Clin Invest. 2012 Oct 1;122(10):3439-3447. PMC3534167, F2
Pathway figure: Hodgkin lymphoma
